Endocytic trafficking of PAR1
GPCRs in Cancer: Protease-Activated Receptors, Endocytic Adaptors and Signaling. Aleena K. S. Arakaki, et al. Int J Mol Sci. 2018 Jul;19(7):1886. PMC6073120, F4

Endocytic trafficking of PAR1. PAR1 undergoes constitutive and agonist-activated internalization induced by thrombin cleavage of the N-terminus or by the peptide agonist SFLLRN. Unactivated PAR1 is constitutively internalized by AP-2 recognition of a distal tyrosine-based motif within the cytoplasmic C-terminus of PAR1. Internalized PAR1 is then sorted to early endosomes and then recycled back to the cell surface via a Rab11B-dependent pathway, whereas a small pool of receptor escapes recycling and is sorted by Rab11A to lysosomes and degraded. In contrast, agonist activation of PAR1 results in rapid phosphorylation and ubiquitination and internalization through a dynamin- and clathrin-dependent pathway mediated by AP-2 and epsin-1. AP-2 binds the phosphorylated distal C-terminus of activated PAR1 rather than the tyrosine-based motif to regulate activated PAR1 internalization. PAR1 activation also promotes epsin-1 deubiquitination, facilitating the ability of epsin-1 to bind activated PAR1 to facilitate internalization. Internalized PAR1 is then sorted sequentially at early endosomes by engaging AP-3 and SNX1 followed by ALIX, which requires ARRDC3 and WWP2-mediated ALIX ubiquitination and dimerization. ALIX, ARRDC3 and WWP2 are essential for targeting PAR1 to intraluminal vesicles of multivesicular bodies (MVBs)/late endosomes via ECSRT-III charged MVB protein 4 (CHMP4) and AAA-ATPase vacuolar protein sorting 4 (Vps4). Degradation of PAR1 in lysosomes is ultimately required for signal termination.

Candidate Homo sapiens genes, from OCR of the figure and alias matching: RAB11B, SNX1, ARRDC3, WWP2, RAB11A
